(GlcNAc)4 (Man)6 (Asn)1
KEGG glycan G04886

Properties:
Mass: 1785.6 (Asn)
Composition: (GlcNAc)4 (Man)6 (Asn)1

Cross-references:
CCSD
GlyTouCan: G64514KF
JCGGDB: JCGG-STR024861
